Pathway figure: Nephropathic Cystinosis: Pathogenic Roles of Inflammation and Potential for New Therapies
Paper: Nephropathic Cystinosis: Pathogenic Roles of Inflammation and Potential for New Therapies. Mohamed A. Elmonem, et al. Cells. 2022 Jan;11(2):190. PMC8773784, F2
Possible Homo sapiens genes, matched automatically to the figure's text: CXCL5, NLRP2, NLRP3, IL1B
Possible Mus musculus genes, matched automatically to the figure's text: Cxcl5, Nlrp2, Nlrp3

Caption: Activation of inflammasome-dependent and independent mechanisms in cystinosis. In vitro, in cultured monocytes, cystine crystals act as an NLRP3 agonist. Inflammasome activation requires two signals. Signal 1 is triggered by PAMPs or DAMPs through TLR/NLR activation and leads to NF-κB-dependent transcriptional activation of inflammasome components, including NLRP3, and IL-1β.Signal 2 is triggered by cystine crystals phagocytosis, causing K+ efflux leading to hypokalemia, oxidative stress activation by ROS, or lysosomal rupture, and leads to the activation of the NLRP3 inflammasome, which ultimately results in the cleavage and secretion of the pro-inflammatory cytokines IL-1β and IL-18. A role for the cystine-loaded lysosome in activating inflammasomes has not been demonstrated. Inflammasome-independent mechanisms have also been described in human cystinotic PTECs, in which markedly high levels of NLRP2 have been observed. NLRP2 amplifies pro-inflammatory and profibrotic responses through activation of the NF-κB signaling pathway. CXCL5, C-X-C motif chemokine 5; DAMPs, damage-associated molecular patterns; IL, interleukin; MCP-1, monocyte chemoattractant protein-1; NF-κB, nuclear factor kappa light chain enhancerof activated B cells; NLRP3, NLR family pyrin domain containing 3; PAMPs, pathogen-associated molecular patterns; ROS, reactive oxygen species; TLRs, Toll-like receptors.
